Organism: Actinobacillus pleuropneumoniae serovar 7 str. AP76
Source: RegPrecise 3
Regulator type: Transcription factor
Size: 2 genes in 1 operons
Method: comparative genomics reconstruction; positions are relative to the first gene's start codon

Regulated operons:
- pdxS-pdxT. Site: TCTGACCT-(16)-ATTGATGC-(8)-ATATCTGT at -98 (score 12.2). Genes: pdxS (APP7_0616): Pyridoxine biosynthesis glutamine amidotransferase, synthase subunit (EC 2.4.2.-); pdxT (APP7_0617): Pyridoxine biosynthesis glutamine amidotransferase, glutaminase subunit (EC 2.4.2.-).

Regulon: PdxR regulon
Biological process: Pyridoxine biosynthesis
Effector: Pyridoxal-5-phosphate
Regulator family: GntR/MocR
Regulator locus tag: APP7_0615
Regulog: PdxR - Pasteurellales
